hsa-miR-4424
Homo sapiens, miRTarBase

Content: experimentally tested microRNA to target interactions; genes are those of the organism named

Weak evidence from HITS-CLIP, PMID 19536157 (2):
COBLL1, SLC30A10

Weak evidence from HITS-CLIP, PMID 23313552 (2):
EFCAB14, FAHD1

Weak evidence from HITS-CLIP, PMID 23824327 (5):
- HMGB1 (high mobility group box 1)
- ORMDL3 (ORMDL sphingolipid biosynthesis regulator 3)
- HACE1 (HECT domain and ankyrin repeat containing E3 ubiquitin protein ligase 1)
- GNA12 (G protein subunit alpha 12)
- HYCC2 (hyccin PI4KA lipid kinase complex subunit 2)

Weak evidence from HITS-CLIP, PMID 24906430 (1):
- VAPB (VAMP associated protein B and C)

Weak evidence from PAR-CLIP, PMID 20371350 (3):
COL1A2, SLC35G1, ZNF625

Weak evidence from PAR-CLIP, PMID 21572407 (10):
ARF3 FAM8A1 FEM1A KIF3B NUFIP2 PNPO RAD18 RPL7L1 SOBP STARD3NL

Weak evidence from PAR-CLIP, PMID 22012620 (9):
- HSPA1A (heat shock protein family A (Hsp70) member 1A)
- MYBPC1 (myosin binding protein C1)
- NHLRC2 (NHL repeat containing 2)
- OTUB2 (OTU deubiquitinase, ubiquitin aldehyde binding 2)
- STK4 (serine/threonine kinase 4)
- SUMO1 (small ubiquitin like modifier 1)
- TATDN2 (TatD DNase domain containing 2)
- TRPS1 (transcriptional repressor GATA binding 1)
- USP1 (ubiquitin specific peptidase 1)

Weak evidence from PAR-CLIP, PMID 22100165 (14):
GOLGA6L10, GOLGA6L4, GOLGA8H, GOLGA8J, GOLGA8M, GPHRA, GPHRB, GRAMD1C, RNF13, SEC14L3, SLC7A14, SMYD1, ST13, UQCRB

Weak evidence from PAR-CLIP, PMID 22291592 (1):
FYRD1

Weak evidence from PAR-CLIP, PMID 23446348 (7):
CREBL2, MAML3, MOAP1, SIKE1, SOD2, TENT4A, TMBIM6

Weak evidence from PAR-CLIP, PMID 23592263 (14):
- TMEM126B (transmembrane protein 126B)
- ZBTB34 (zinc finger and BTB domain containing 34)
- AFF4 (ALF transcription elongation factor 4)
- UFC1 (ubiquitin-fold modifier conjugating enzyme 1)
- CALCR (calcitonin receptor)
- TFAM (transcription factor A, mitochondrial)
- NAA40 (N-alpha-acetyltransferase 40, NatD catalytic subunit)
- PDZD8 (PDZ domain containing 8)
- GLUD1 (glutamate dehydrogenase 1)
- SRSF1 (serine and arginine rich splicing factor 1)
- TOR2A (torsin family 2 member A)
- MZT1 (mitotic spindle organizing protein 1)
- NPEPPS (aminopeptidase puromycin sensitive)
- SSRP1 (structure specific recognition protein 1)

Weak evidence from PAR-CLIP, PMID 24398324 (3):
- GIGYF1 (GRB10 interacting GYF protein 1)
- ELOC (elongin C)
- SCARB2 (scavenger receptor class B member 2)

Weak evidence from PAR-CLIP, PMID 26701625 (2):
- MSN (moesin)
- WASF2 (WASP family member 2)

Weak evidence from PAR-CLIP, PMID 27292025 (2):
BCL2L11, PIK3CB
